A pathway curated in 16 organisms.

Members:
- 3-hydroxybenzoate 6-hydroxylase (EC 1.14.13.24), 3 proteins: 3-hydroxybenzoate + NADH + O2 + H(+) = 2,5-dihydroxybenzoate + NAD(+) + H2O
- N-malonyltransferase FDB2 (EC 2.3.1.-), 3 proteins
- 3-hydroxybenzoate 6-hydroxylase 2 (EC 1.14.13.24), 1 protein: 3-hydroxybenzoate + NADH + O2 + H(+) = 2,5-dihydroxybenzoate + NAD(+) + H2O
- 3-hydroxybenzoate 6-hydroxylase 1 (EC 1.14.13.24), 1 protein: 3-hydroxybenzoate + NADH + O2 + H(+) = 2,5-dihydroxybenzoate + NAD(+) + H2O
- 3-hydroxybenzoate 6-hydroxylase (EC 1.14.13.24, 1.6.3.3), 1 protein: 3-hydroxybenzoate + NADH + O2 + H(+) = 2,5-dihydroxybenzoate + NAD(+) + H2O; 2,3-dihydroxybenzoate + NADH + O2 + H(+) = 2,3,6-trihydroxybenzoate + NAD(+) + H2O; 3,5-dihydroxybenzoate + NADH + O2 + H(+) = 2,3,5-trihydroxybenzoate + NAD(+) + H2O; NADH + O2 + H(+) = H2O2 + NAD(+)
- Amidase 1 (EC 3.5.1.4), 1 protein: a monocarboxylic acid amide + H2O = a monocarboxylate + NH4(+)
- Amidase 2 (EC 3.5.1.4), 1 protein: a monocarboxylic acid amide + H2O = a monocarboxylate + NH4(+)
- Dienlactone hydrolase 1 (EC 3.1.1.-), 1 protein
- Dienlactone hydrolase 2 (EC 3.1.1.-), 1 protein
- Amidase FVEG_08295 (EC 3.5.1.4), 1 protein: a monocarboxylic acid amide + H2O = a monocarboxylate + NH4(+)
- Gamma-lactamase MBL1 (EC 3.1.1.-), 1 protein
- Cytochrome P450 4F11 (EC 1.14.14.1, 1.14.14.79, 1.14.14.80, 1.14.14.78), 1 protein: an organic molecule + reduced [NADPH--hemoprotein reductase] + O2 = an alcohol + oxidized [NADPH--hemoprotein reductase] + H2O + H(+); an omega-methyl-long-chain fatty acid + reduced [NADPH--hemoprotein reductase] + O2 = an omega-hydroxy-long-chain fatty acid + oxidized [NADPH--hemoprotein reductase] + H2O + H(+); dodecanoate + reduced [NADPH--hemoprotein reductase] + O2 = 12-hydroxydodecanoate + oxidized [NADPH--hemoprotein reductase] + H2O + H(+); hexadecanoate + reduced [NADPH--hemoprotein reductase] + O2 = 16-hydroxyhexadecanoate + oxidized [NADPH--hemoprotein reductase] + H2O + H(+); (9Z)-octadecenoate + reduced [NADPH--hemoprotein reductase] + O2 = 18-hydroxy-(9Z)-octadecenoate + oxidized [NADPH--hemoprotein reductase] + H2O + H(+); (5Z,8Z,11Z,14Z)-eicosatetraenoate + reduced [NADPH--hemoprotein reductase] + O2 = 20-hydroxy-(5Z,8Z,11Z,14Z)-eicosatetraenoate + oxidized [NADPH--hemoprotein reductase] + H2O + H(+); (4Z,7Z,10Z,13Z,16Z,19Z)-docosahexaenoate + reduced [NADPH--hemoprotein reductase] + O2 = 22-hydroxy-(4Z,7Z,10Z,13Z,16Z,19Z)-docosahexaenoate + oxidized [NADPH--hemoprotein reductase] + H2O + H(+); 8-hydroxy-(5Z,9E,11Z,14Z)-eicosatetraenoate + reduced [NADPH--hemoprotein reductase] + O2 = 8,20-dihydroxy-(5Z,9E,11Z,14Z)-eicosatetraenoate + oxidized [NADPH--hemoprotein reductase] + H2O + H(+); 3-hydroxyhexadecanoate + reduced [NADPH--hemoprotein reductase] + O2 = 3,16-dihydroxyhexadecanoate + oxidized [NADPH--hemoprotein reductase] + H2O + H(+); 3-hydroxyoctadecanoate + reduced [NADPH--hemoprotein reductase] + O2 = 3,18-dihydroxyoctadecanoate + oxidized [NADPH--hemoprotein reductase] + H2O + H(+); phylloquinone + reduced [NADPH--hemoprotein reductase] + O2 = omega-hydroxyphylloquinone + oxidized [NADPH--hemoprotein reductase] + H2O + H(+); menaquinone-4 + reduced [NADPH--hemoprotein reductase] + O2 = omega-hydroxymenaquinone-4 + oxidized [NADPH--hemoprotein reductase] + H2O + H(+); 2-hexyl-5-pentylresorcinol + reduced [NADPH--hemoprotein reductase] + O2 = 2-hexyl-5-(5-hydroxypentyl)resorcinol + oxidized [NADPH--hemoprotein reductase] + H2O + H(+); 2-hexyl-5-heptylresorcinol + reduced [NADPH--hemoprotein reductase] + O2 = 2-hexyl-5-(7-hydroxyheptyl)resorcinol + oxidized [NADPH--hemoprotein reductase] + H2O + H(+); 12-hydroxy-(5Z,8Z,10E,14Z)-eicosatetraenoate + reduced [NADPH--hemoprotein reductase] + O2 = 12,20-dihydroxy-(5Z,8Z,10E,14Z)-eicosatetraenoate + oxidized [NADPH--hemoprotein reductase] + H2O + H(+); 15-hydroxy-(5Z,8Z,11Z,13E)-eicosatetraenoate + reduced [NADPH--hemoprotein reductase] + O2 = 15,20-dihydroxy-(5Z,8Z,11Z,13E)-eicosatetraenoate + oxidized [NADPH--hemoprotein reductase] + H2O + H(+)
- 3,6-dihydroxypyridine-2,5-dione hydrolase (EC 3.5.99.-), 1 protein
- 3,5,6-trichloropyridin-2-ol monooxygenase (EC 1.14.14.172), 1 protein: 3,5,6-trichloropyridin-2-ol + FADH2 + O2 = 3,6-dichloropyridine-2,5-dione + FAD + chloride + H2O + 2 H(+); 3,6-dichloropyridine-2,5-diol + FADH2 + O2 = 6-chloro-3-hydroxypyridine-2,5-dione + FAD + chloride + H2O + 2 H(+); 6-chloropyridine-2,3,5-triol + FADH2 + O2 = 3,6-dihydroxypyridine-2,5-dione + FAD + chloride + H2O + 3 H(+)
- Gamma-lactamase FDB1 (EC 3.1.1.-), 1 protein
- Isophthalyl-CoA decarboxylase (EC 4.1.1.118), 1 protein: isophthalyl-CoA + H(+) = benzoyl-CoA + CO2
- Isophthalate--CoA ligase (EC 6.2.1.58), 1 protein: isophthalate + ATP + CoA = isophthalyl-CoA + AMP + diphosphate
- 4-nitrophenol 4-monooxygenase/4-nitrocatechol 2-monooxygenase, oxygenase component (EC 1.14.13.166, 1.14.13.29), 1 protein: 4-nitrophenol + NADH + O2 + H(+) = 4-nitrocatechol + NAD(+) + H2O; 4-nitrocatechol + NADPH + O2 = 2-hydroxy-1,4-benzoquinone + nitrite + NADP(+) + H2O; 4-nitrocatechol + NADH + O2 = 2-hydroxy-1,4-benzoquinone + nitrite + NAD(+) + H2O
- 4-nitrophenol 4-monooxygenase/4-nitrocatechol 2-monooxygenase, reductase component (EC 1.14.13.166, 1.14.13.29), 1 protein: 4-nitrophenol + NADH + O2 + H(+) = 4-nitrocatechol + NAD(+) + H2O; 4-nitrocatechol + NADPH + O2 = 2-hydroxy-1,4-benzoquinone + nitrite + NADP(+) + H2O; 4-nitrocatechol + NADH + O2 = 2-hydroxy-1,4-benzoquinone + nitrite + NAD(+) + H2O
- Hydroxyquinol 1,2-dioxygenase (EC 1.13.11.37), 1 protein: benzene-1,2,4-triol + O2 = maleylacetate + 2 H(+)
- N,N-dimethyl phenylurea N-demethylase subunit alpha (EC 1.14.15.38), 1 protein: a 1,1-dimethyl-3-phenylurea + 2 reduced [2Fe-2S]-[ferredoxin] + O2 + 2 H(+) = a 1-methyl-3-phenylurea + formaldehyde + 2 oxidized [2Fe-2S]-[ferredoxin] + H2O; isoproturon + 2 reduced [2Fe-2S]-[ferredoxin] + O2 + 2 H(+) = 1-methyl-3-[4-(propan-2-yl)phenyl]urea + formaldehyde + 2 oxidized [2Fe-2S]-[ferredoxin] + H2O; chlorotoluron + 2 reduced [2Fe-2S]-[ferredoxin] + O2 + 2 H(+) = 3-(3-chloro-4-methylphenyl)-1-methylurea + formaldehyde + 2 oxidized [2Fe-2S]-[ferredoxin] + H2O; metoxuron + 2 reduced [2Fe-2S]-[ferredoxin] + O2 + 2 H(+) = 3-(3-chloro-4-methoxylphenyl)-1-methylurea + formaldehyde + 2 oxidized [2Fe-2S]-[ferredoxin] + H2O; monuron + 2 reduced [2Fe-2S]-[ferredoxin] + O2 + 2 H(+) = 3-(4-chlorophenyl)-1-methylurea + formaldehyde + 2 oxidized [2Fe-2S]-[ferredoxin] + H2O; diuron + 2 reduced [2Fe-2S]-[ferredoxin] + O2 + 2 H(+) = 3-(3,4-dichlorophenyl)-1-methylurea + formaldehyde + 2 oxidized [2Fe-2S]-[ferredoxin] + H2O; fluometuron + 2 reduced [2Fe-2S]-[ferredoxin] + O2 + 2 H(+) = 3-[3-(trifluoromethyl)phenyl]-1-methylurea + formaldehyde + 2 oxidized [2Fe-2S]-[ferredoxin] + H2O; fenuron + 2 reduced [2Fe-2S]-[ferredoxin] + O2 + 2 H(+) = 1-methyl-3-phenylurea + formaldehyde + 2 oxidized [2Fe-2S]-[ferredoxin] + H2O
- N,N-dimethyl phenylurea N-demethylase subunit beta (EC 1.14.15.38), 1 protein: a 1,1-dimethyl-3-phenylurea + 2 reduced [2Fe-2S]-[ferredoxin] + O2 + 2 H(+) = a 1-methyl-3-phenylurea + formaldehyde + 2 oxidized [2Fe-2S]-[ferredoxin] + H2O; isoproturon + 2 reduced [2Fe-2S]-[ferredoxin] + O2 + 2 H(+) = 1-methyl-3-[4-(propan-2-yl)phenyl]urea + formaldehyde + 2 oxidized [2Fe-2S]-[ferredoxin] + H2O; chlorotoluron + 2 reduced [2Fe-2S]-[ferredoxin] + O2 + 2 H(+) = 3-(3-chloro-4-methylphenyl)-1-methylurea + formaldehyde + 2 oxidized [2Fe-2S]-[ferredoxin] + H2O; metoxuron + 2 reduced [2Fe-2S]-[ferredoxin] + O2 + 2 H(+) = 3-(3-chloro-4-methoxylphenyl)-1-methylurea + formaldehyde + 2 oxidized [2Fe-2S]-[ferredoxin] + H2O; monuron + 2 reduced [2Fe-2S]-[ferredoxin] + O2 + 2 H(+) = 3-(4-chlorophenyl)-1-methylurea + formaldehyde + 2 oxidized [2Fe-2S]-[ferredoxin] + H2O; diuron + 2 reduced [2Fe-2S]-[ferredoxin] + O2 + 2 H(+) = 3-(3,4-dichlorophenyl)-1-methylurea + formaldehyde + 2 oxidized [2Fe-2S]-[ferredoxin] + H2O; fluometuron + 2 reduced [2Fe-2S]-[ferredoxin] + O2 + 2 H(+) = 3-[3-(trifluoromethyl)phenyl]-1-methylurea + formaldehyde + 2 oxidized [2Fe-2S]-[ferredoxin] + H2O; fenuron + 2 reduced [2Fe-2S]-[ferredoxin] + O2 + 2 H(+) = 1-methyl-3-phenylurea + formaldehyde + 2 oxidized [2Fe-2S]-[ferredoxin] + H2O
- Poly(ethylene terephthalate) hydrolase (EC 3.1.1.101), 1 protein: (ethylene terephthalate)(n) + H2O = (ethylene terephthalate)(n-1) + 4-[(2-hydroxyethoxy)carbonyl]benzoate + H(+); (2,5-ethylene furandicarboxylate)(n) + 2 H2O = (2,5-ethylene furandicarboxylate)(n-1) + 2,5-dicarboxyfuran + ethylene glycol + 2 H(+); an acetyl ester + H2O = an aliphatic alcohol + acetate + H(+); a butanoate ester + H2O = an aliphatic alcohol + butanoate + H(+); a hexanoate ester + H2O = an aliphatic alcohol + hexanoate + H(+); an octanoate ester + H2O = an aliphatic alcohol + octanoate + H(+); a dodecanoate ester + H2O = an aliphatic alcohol + dodecanoate + H(+)
- 2,4,6-trichlorophenol monooxygenase (EC 1.14.14.173), 1 protein: 2,4,6-trichlorophenol + FADH2 + O2 = 2-chloro-6-hydroxy-1,4-benzoquinone + FAD + 2 chloride + 3 H(+); 2,4,6-trichlorophenol + FADH2 + O2 = 2,6-dichlorobenzoquinone + FAD + chloride + H2O + H(+); 2,6-dichlorobenzoquinone + H2O = 2-chloro-6-hydroxy-1,4-benzoquinone + chloride + 2 H(+)
- 6-chlorohydroxyquinol 1,2-dioxygenase (EC 1.13.11.-), 1 protein
- NADH:FAD oxidoreductase (EC 1.5.1.37), 1 protein: FADH2 + NAD(+) = FAD + NADH + 2 H(+)
- FADH(2)-dependent monooxygenase TftD (EC 1.14.14.-), 1 protein

Pathway: Xenobiotic degradation.
